Geranyl diphosphate biosynthesis in Schizosaccharomyces pombe (strain 972 / ATCC 24843) (Fission yeast)

Class: Isoprenoid biosynthesis

Sub-pathway: geranyl diphosphate from dimethylallyl diphosphate and isopentenyl diphosphate
Step 1 of 1: Farnesyl pyrophosphate synthase, gene fps1, UniProt O14230, EC 2.5.1.10, 2.5.1.1
  isopentenyl diphosphate + dimethylallyl diphosphate => (2E)-geranyl diphosphate + diphosphate [RHEA:22408] PMID:17596513
  isopentenyl diphosphate + (2E)-geranyl diphosphate => (2E,6E)-farnesyl diphosphate + diphosphate [RHEA:19361] PMID:17596513
  Cofactors: Mg(2+)
  Location: Cytoplasm. Nucleus
  Function: Farnesyl pyrophosphate synthase; part of the second module of ergosterol biosynthesis pathway that includes the middle steps of the pathway (PubMed:17596513). Fps1 catalyzes the sequential condensation of isopentenyl pyrophosphate with dimethylallyl pyrophosphate, and then with the resultant geranylpyrophosphate to the ultimate product farnesyl pyrophosphate (PubMed:17596513). The second module is carried out in the vacuole and involves the formation of farnesyl diphosphate, which is also an important intermediate in the biosynthesis of ubiquinone, dolichol, heme and prenylated proteins. Activity by the mevalonate kinase erg12 first converts mevalonate into 5-phosphomevalonate. 5-phosphomevalonate is then further converted to 5-diphosphomevalonate by the phosphomevalonate kinase erg8. The diphosphomevalonate decarboxylase mvd1 then produces isopentenyl diphosphate. The isopentenyl-diphosphate delta-isomerase idi1 then catalyzes the 1,3-allylic rearrangement of the homoallylic substrate isopentenyl (IPP) to its highly electrophilic allylic isomer, dimethylallyl diphosphate (DMAPP). Finally the farnesyl diphosphate synthase fps1 catalyzes the sequential condensation of isopentenyl pyrophosphate with dimethylallyl pyrophosphate, and then with the resultant geranylpyrophosphate to the ultimate product farnesyl pyrophosphate (Probable).
  Evidence for the pathway: curator inference (PMID:17596513)
Step 1 of 1: Geranylgeranyl pyrophosphate synthase, gene spo9, UniProt O59703, EC 2.5.1.-, 2.5.1.1, 2.5.1.29, 2.5.1.10
  isopentenyl diphosphate + dimethylallyl diphosphate = (2E)-geranyl diphosphate + diphosphate [RHEA:22408]
  isopentenyl diphosphate + (2E)-geranyl diphosphate = (2E,6E)-farnesyl diphosphate + diphosphate [RHEA:19361]
  isopentenyl diphosphate + (2E,6E)-farnesyl diphosphate = (2E,6E,10E)-geranylgeranyl diphosphate + diphosphate [RHEA:17653]
  Cofactors: Mg(2+)
  Location: Cytoplasm. Nucleus
  Function: Catalyzes the trans-addition of the 3 molecules of IPP onto DMAPP to form geranylgeranyl pyrophosphate. Required for the membrane attachment of ypt7 and rhb1. May be involved in vesicle trafficking and protein sorting. Required for forespore membrane formation.
